Znr regulon
Mycobacterium marinum M, RegPrecise 3

Biological process: Zinc homeostasis
Effector: Zinc ion, (Zn2+)
Regulator family: ArsR
Regulator locus tag: MMAR_3668
Regulog: Znr - Mycobacteriaceae
Regulator type: Transcription factor
Size: 2 genes in 1 operons
Method: comparative genomics reconstruction; positions are relative to the first gene's start codon

Regulated operons:
Operon znr-zur
  Site: CATGCATCATCATGCATG at -104 (score 6.3)
  znr (MMAR_3668): Zinc homeostasis transcriptional regulator Znr, ArsR family
  zur (MMAR_3669): Zinc homeostasis transcriptional regulator Zur, Fur family
